iNJ661: genome-scale metabolic model of Mycobacterium tuberculosis H37Rv
A model in the BiGG Models knowledgebase.

The model has 1025 reactions, 825 metabolites and 661 genes. Metabolites by compartment: cytosol 739, extracellular space 86.

Subsystems (reactions, genes):
- Membrane Metabolism: 103, 47
- Transport: 93, 61
- Fatty Acid Metabolism: 90, 53
- Extracellular exchange: 86, 0
- Cofactor Metabolism: 57, 43
- Purine Metabolism: 49, 59
- Pyrimidine Metabolism: 41, 19
- Nucleotide Sugar Metabolism: 37, 15
- Sugar Metabolism: 37, 35
- Redox Metabolism: 35, 43
- Peptidoglycan Metabolism: 31, 15
- Porphyrin Metabolism: 26, 22
- Other Amino Acid Metabolism: 24, 15
- Glycolysis: 23, 30
- Pantothenate and CoA Metabolism: 20, 19
- Citric Acid Cycle: 19, 29
- Folate Metabolism: 19, 13
- Phenylalanine Tyrosine Tryptophan Metabolism: 19, 18
- Ubiquinone Metabolism: 18, 21
- Glutamate Metabolism: 17, 22
- Pyruvate Metabolism: 17, 15
- Polyprenyl Metabolism: 17, 13
- Glycine, Serine, and Threonine Metabolism: 16, 16
- Methionine Metabolism: 16, 13
- Valine, Leucine, and Isoleucine Metabolism: 14, 12
- Arginine and Proline Metabolism: 12, 6
- Pentose Phosphate Pathway: 11, 12
- Alanine and Aspartate Metabolism: 11, 8
- Riboflavin Metabolism: 10, 9
- Histidine Metabolism: 10, 10
- Urea Cycle: 9, 7
- Glyoxylate Metabolism: 9, 6
- Lysine Metabolism: 7, 7
- Biotin Metabolism: 6, 6
- Cysteine Metabolism: 5, 7
- Miscellaneous: 5, 4
- Thiamine Metabolism: 3, 3
- Biomass and maintenance functions: 1, 0
- Intracellular demand: 1, 0
- Reactions with no subsystem: 1, 0

Biomass reaction Biomass Mtb 9 60atp: 0.001681 Acyl phosphatidylinositol mannoside (tuberculosis) + 0.001488 Acyl phosphatidylinositol mannoside di-mannose (tuberculosis) + 0.001335 Acyl phosphatidylinositol mannoside tri-mannose (tuberculosis) + 0.001211 Acyl phosphatidylinositol mannoside tetra-mannose (tuberculosis) + 0.001274 Di-acyl phosphatidylinositol mannoside di-mannose (tuberculosis) + 0.002076 Phosphatidylinositol mannoside (tuberculosis) + 0.00179 Phosphatidylinositol mannoside di-mannose (tuberculosis) + 0.001573 Phosphatidylinositol mannoside tri-mannose (tuberculosis) + 0.001403 Phosphatidylinositol mannoside tetra-mannose (tuberculosis) + 0.001266 Phosphatidylinositol mannoside penta-mannose (tuberculosis) + 0.001154 Phosphatidylinositol mannoside hexa-mannose (tuberculosis) + 0.230181 N-Acetyl-D-glucosamine 1-phosphate + 0.405957 L-Alanine + 0.139026 AMP + 0.000731 Arabinan-arabinofuranose-galactofuranosyl(30)-rhamanosyl-N-acetylglucosamyl-undecaprenyl diphosphate (M tb) + 0.015676 Arachidic acid + 0.120416 L-Arginine + 0.047699 L-Asparagine + 0.120308 L-Aspartate + 60 ATP + 0.005859 Cardiolipin (dihexadecanoyl, dimethylstearoyl) + 0.250951 CMP + 0.022 L-Cysteine + 0.003492 DAMP + 0.006663 DCMP + 0.006659 DGMP + 0.003653 DTMP + 0.001498 Iron(III) chelated carboxymycobactin T (R=8 carbon, final carbon is carboxyl group) + 0.055474 D-Galactose + 0.163152 D-Glucose + 0.05812 L-Glutamine + 0.090007 L-Glutamate + 0.335808 Glycine + 0.025359 Glycerol + 0.243651 GMP + 60 H2O + 0.235152 Hexadecanoate (n-C16:0) + 0.01094 Hexadecenoate (n-C16:1) + 0.058352 Hexacosanoate n C260 + 0.040617 L-Histidine + 0.087731 L-Isoleucine + 0.003338 Keto mycolate (2 cyclopropanated rings) + 0.204706 L-Leucine + 0.03909 L-Lysine + 0.095065 D-Mannose + 0.00784 Methyl behenic acid + 0.001402 Mycobactin S + 0.034889 L-Methionine + 0.001184 Phenolic glycolipid (Mtb) + 0.003291 Keto mycolate (1 cyclopropanated rings) + 0.003365 Methoxy mycolate (1 cyclopropanated ring) + 0.095802 10-methylstearic acid + 0.011003 Mycolate (2 cyclopropanated rings) + 0.034837 Octadecanoate (n-C18:0) + 0.009849 Octadecenoate (n-C18:1) + 0.006798 1,2-sn-glycerol 3-phosphate + 0.00724 1,2-dihexadecanoyl-sn-glycerol 3-phosphate + 0.006407 1,2-sn-glycerol 3-phosphate + 0.001251 Penta-acyl trehalose + 0.000273 Phthiocerol dimycocerosate A (Mtb) + 0.004061 Phosphatidylethanolamine (dihexadecanoyl, n-C16:0) + 0.01885 Peptidoglycan subunit (for Mycobacterium tuberculosis) + 0.01885 Peptidoglycan subunit (for Mycobacterium tuberculosis) + 0.00613 Phosphatidylglycerol (hexadecanoyl, methylstearoyl) + 0.006487 Phosphatidylglycerol (dihexadecanoyl, n-C16:0) + 0.00581 Phosphatidylglycerol (dimethylstearoyl, C19:0) + 0.006453 Phenol palmitic acid + 0.048102 L-Phenylalanine + 0.000263 Phenol phthiocerol dimycocerosate (Mtb) + 0.138034 L-Proline + 0.021723 D-Ribose + 0.143397 L-Serine + 0.001137 Sulfonated tetra-acyl trehalose + 0.001176 Tetra-acyl trehalose + 0.135712 L-Threonine + 0.001106 Tetramycolyl hexaarabinoside (tdm1 + tdm2 +tre) (Mtb) + 0.0011 Tetramycolyl hexaarabinoside (tdm1 + tdm3 + tre) (Mtb) + 0.001104 Tetramycolyl hexaarabinoside (tdm1 + tdm4 + tre) (Mtb) + 0.001097 Tetramycolyl hexaarabinoside (tdm2 + tdm3 + tre) (Mtb) + 0.006491 Alpha,alpha'-Trehalose 6-phosphate + 0.00797 Trehalose + 0.006474 Trehalose 2 sulfate + 0.020124 L-Tryptophan + 0.012193 Tetradecanoate (n-C14:0) + 0.031756 L-Tyrosine + 0.001008 Undecaprenyl-diphospho-N-acetylmuramoyl-(N-acetylglucosamine)-L-alanyl-D-glutamyl-L-lysyl-D-alanyl-D-alanine + 0.001008 Undecaprenyl-diphospho-N-acetylmuramoyl-(N-acetylglucosamine)-L-alanyl-gamma-D-glutamyl-L-lysyl-D-alanyl-D-alanine + 0.000986 Undecaprenyl-diphospho-N-acetylmuramoyl-(N-acetylglucosamine)-L-ala-D-glu-meso-2,6-diaminopimeloyl-D-ala-D-ala + 0.002793 UDP-N-acetylmuramate + 0.000977 Undecaprenyl-diphospho-N-glycolylmuramoyl-(N-acetylglucosamine)-L-ala-D-glu-meso-2,6-diaminopimeloyl-D-ala-D-ala + 0.131604 UMP + 0.205827 L-Valine => 60 ADP + 60 H+ + 60 Phosphate